probable fimbrial subunit CupB1 probable pilin (cupB1, PA4086)

Organism: Pseudomonas aeruginosa PAO1
Location: Extracellular
General function: cell adhesion

Gene Ontology:
Component: pilus
Process: cell adhesion